archaeosine biosynthesis I

Organisms with evidence: Methanocaldococcus jannaschii
Source: MetaCyc
The source copy stores no step order; order and directions below are inferred from shared metabolites.

Identifier: PWY-6711
Pathway class: Nucleic Acid Processing
Expected taxonomic range: Archaea

Steps:
1. a guanine15 in archaeal tRNA + preQ0 => preQ0 at position 15 of an archaeal tRNA + guanine (EC 2.4.2.48; RXN-12144)
   enzyme: 7-cyano-7-deazaguanine tRNA-ribosyltransferase [Methanocaldococcus jannaschii], encoded by tgtA (MJ0436)
2. preQ0 at position 15 of an archaeal tRNA + L-glutamine + H2O <=> archaeosine at position 15 of an archaeal tRNA + L-glutamate (EC 2.6.1.97; RXN-12145)
   enzyme: archaeosine synthase [Methanocaldococcus jannaschii], encoded by arcS (MJ1022)

Genes (2): tgtA, arcS
